Organism: Homo sapiens

Regulation collected from pathway and interaction resources:
- AR (Androgen receptor) regulates transcription of [this gene product] [HTRIdb; PMID 20610535]
- EPAS1 (Endothelial PAS domain-containing protein 1) regulates transcription of [this gene product] [PAZAR; PMID 20061373]

Intercellular roles and location: intracellular

Target: MINDY2
Identifier: Q8NBR6
Protein name: Ubiquitin carboxyl-terminal hydrolase MINDY-2